SynGO synapse annotation of Atp2b1
GO-CAM causal activity model. Organism: Mus musculus.
Rationale: Fig. 3 A,B shows immunogold localization of PCMA1 in presynaptic membrane in photoreceptor rod terminals.. Experimental description: Eyes from Mpp4L27/L27 mice and their wild type littermates, as well as from Psd95 mutant mice and their wild type littermates were enucleated. p. 163
Gene products: Atp2b1

Annotated activities:
1. activity of Atp2b1 [electron microscopy, immunodetection assay: PMID 19233278]
   occurs in: presynaptic membrane (part of glutamatergic synapse (part of retina)) [PMID 19233278]
2. activity of Atp2b1 [electron microscopy, immunodetection assay: PMID 19233278]
   occurs in: presynaptic membrane (part of photoreceptor ribbon synapse) [PMID 19233278]